MNXR172603: reaction in the MetaNetX namespace

Reaction: caffeoyl-CoA + tryptamine = 5 H(+) + CoA + Caffeoyltryptamine
Mass and charge balanced.
Compounds:
- caffeoyl-CoA (MNXM1369520; chebi:15518), C30H42N7O19P3S, charge 0, SMILES CC(C)(COP(=O)(O)OP(=O)(O)OC[C@H]1O[C@@H](N2C=NC3=C2N=CN=C3N)[C@H](O)[C@@H]1OP(=O)(O)O)[C@@H](O)C(=O)NCCC(=O)NCCSC(=O)C=CC1=CC=C(O)C(O)=C1
- tryptamine (MNXM806; chebi:57887), C10H13N2, charge 1, SMILES [NH3+]CCC1=CNC2=CC=CC=C12
- H(+) (MNXM1; mnx:PROTON), H, charge 1, SMILES [H+]
- CoA (MNXM727276; chebi:57287), C21H32N7O16P3S, charge -4, SMILES CC(C)(COP(=O)([O-])OP(=O)([O-])OC[C@H]1O[C@@H](N2C=NC3=C2N=CN=C3N)[C@H](O)[C@@H]1OP(=O)([O-])[O-])[C@@H](O)C(=O)NCCC(=O)NCCS
- Caffeoyltryptamine (MNXM819731; chebi:176347), C19H18N2O3, charge 0, SMILES O=C(/C=C/C1=CC(O)=C(O)C=C1)NCCC1=CNC2=C1C=CC=C2
EC numbers: 2.3.1

The same reaction in each source database:
- SABIO-RK 14779: Caffeoyl-CoA + Tryptamine = Coenzyme A + N-Caffeoyltryptamine
